MNXR200156: ABC-type homopolymeric O-antigen exporter

Reaction: H(+) (MNXM1) [side 1] + ADP (MNXM40333) [side 1] + O-polysaccharide (MNXM65199) [side 2] + phosphate (MNXM9) [side 1] = ATP (MNXM3) [side 1] + O-polysaccharide (MNXM65199) [side 1] + H2O (WATER) [side 1]
Mass and charge balanced. Transport between compartments.
Compounds:
- H(+) (MNXM1; mnx:PROTON), H, charge 1, SMILES [H+]
- ADP (MNXM40333; chebi:456216), C10H12N5O10P2, charge -3, SMILES NC1=NC=NC2=C1N=CN2[C@@H]1O[C@H](COP(=O)([O-])OP(=O)([O-])[O-])[C@@H](O)[C@H]1O
- O-polysaccharide (MNXM65199; chebi:64637)
- phosphate (MNXM9; chebi:43474), HO4P, charge -2, SMILES [H]OP(=O)([O-])[O-]
- ATP (MNXM3; chebi:30616), C10H12N5O13P3, charge -4, SMILES NC1=NC=NC2=C1N=CN2[C@@H]1O[C@H](COP(=O)([O-])OP(=O)([O-])OP(=O)([O-])[O-])[C@@H](O)[C@H]1O
- H2O (WATER; mnx:WATER), H2O, charge 0, SMILES [H]O[H]
EC numbers: 7.5.2.14 (ABC-type homopolymeric O-antigen exporter)

The same reaction in each source database:
- MetaCyc RXN-23612: ATP [inside] + H2O [inside] + a lipid-linked O antigen [inside] => ADP [inside] + phosphate [inside] + a lipid-linked O antigen [outside] + H+ [inside]
